A compound

## Properties
- Formula: C15H15NO3
- Exact mass: 257.1052
- Mol weight: 257.28

## Reactions
- Tyramine + 3,4-Dihydroxybenzaldehyde <=> this compound + H2O (R08436)
- this compound + NADPH + H+ <=> Norbelladine + NADP+ (R11751, EC 1.4.1.-)

## Pathways
- Isoquinoline alkaloid biosynthesis (map00950)
- Biosynthesis of secondary metabolites (map01110)

Name of this compound: Norcraugsodine
KEGG compound C21634

## Cross-references
- PubChem: 340650297
